Reaction: compound 0042658 (MNXM166394) + NADPH (MNXM738702) = 4-tyrosol (MNXM4964) + NADP(+) (MNXM5)
Not balanced or not checked.
Compounds:
- compound 0042658 (MNXM166394; envipathM:650babc9-9d68-4b73-9332-11972ca26f7b/compound/e4267d4d-258c-446a-8064-f3aa335f5912), C8H8O3, charge 0, SMILES O=CC(O)C1=CC=C(O)C=C1
- NADPH (MNXM738702; chebi:57783), C21H26N7O17P3, charge -4, SMILES NC(=O)C1=CN([C@@H]2O[C@H](COP(=O)([O-])OP(=O)([O-])OC[C@H]3O[C@@H](N4C=NC5=C4N=CN=C5N)[C@H](OP(=O)([O-])[O-])[C@@H]3O)[C@@H](O)[C@H]2O)C=CC1
- 4-tyrosol (MNXM4964; chebi:1879), C8H10O2, charge 0, SMILES OCCC1=CC=C(O)C=C1
- NADP(+) (MNXM5; chebi:58349), C21H25N7O17P3, charge -3, SMILES NC(=O)C1=CC=C[N+]([C@@H]2O[C@H](COP(=O)([O-])OP(=O)([O-])OC[C@H]3O[C@@H](N4C=NC5=C4N=CN=C5N)[C@H](OP(=O)([O-])[O-])[C@@H]3O)[C@@H](O)[C@H]2O)=C1

The same reaction in each source database:
- SABIO-RK: H+ + NADPH + 4-Hydroxyphenylglycolaldehyde = NADP+ + 4-Hydroxyphenylethyl alcohol

Names: alcohol dehydrogenase (NADP(+)); aldose reductase
EC numbers: 1.1.1.2 (alcohol dehydrogenase (NADP(+))); 1.1.1.21 (aldose reductase)
Source identifiers: SABIO-RK 6896
MetaNetX MNXR133035
